One subsystem of OptFlux repository model iAL1006, a genome-scale metabolic model of an organism that the file does not name: 26 reactions and 42 genes.

1. spontaneous conversion
   3 D-glucose_C6H12O6 <-> alpha-D-glucose_C6H12O6 + 2 beta-D-glucose_C6H12O6  (cytosol)

2. ATP:alpha-D-glucose 6-phosphotransferase, EC 2.7.1.1
   alpha-D-glucose_C6H12O6 + ATP_C10H16N5O13P3 -> ADP_C10H15N5O10P2 + alpha-D-glucose 6-phosphate_C6H13O9P  (cytosol)
   Genes: ((Pc20g13040 or Pc22g08480) or Pc21g02550) or Pc21g20770

3. phosphoglycerate kinase, EC 2.7.2.3
   ADP_C10H15N5O10P2 + 3-phospho-D-glyceroyl phosphate_C3H8O10P2 <-> ATP_C10H16N5O13P3 + 3-phospho-D-glycerate_C3H7O7P  (cytosol)
   Genes: Pc16g04730

4. phosphoglycerate mutase, EC 5.4.2.1
   3-phospho-D-glycerate_C3H7O7P <-> 2-phospho-D-glycerate_C3H7O7P  (cytosol)
   Genes: Pc12g16040

5. 2-phospho-D-glycerate hydro-lyase (phosphoenolpyruvate-forming), EC 4.2.1.11
   2-phospho-D-glycerate_C3H7O7P <-> H2O_H2O + phosphoenolpyruvate_C3H5O6P  (cytosol)
   Genes: Pc14g01740

6. fructose-1,6-bisphosphatase, EC 3.1.3.11
   H2O_H2O + beta-D-fructofuranose 1,6-bisphosphate_C6H14O12P2 -> phosphate_H3O4P + beta-D-fructofuranose 6-phosphate_C6H13O9P  (cytosol)
   Genes: Pc22g05750

7. beta-D-glucose 6-phosphate ketol-isomerase, EC 5.3.1.9
   beta-D-fructofuranose 6-phosphate_C6H13O9P <-> beta-D-glucose 6-phosphate_C6H13O9P  (cytosol)
   Genes: Pc22g19730

8. alpha-D-glucose 6-phosphate ketol-isomerase, EC 5.3.1.9
   alpha-D-glucose 6-phosphate_C6H13O9P <-> beta-D-glucose 6-phosphate_C6H13O9P  (cytosol)
   Genes: Pc22g19730

9. phosphofructokinase, EC 2.7.1.11
   ATP_C10H16N5O13P3 + beta-D-fructofuranose 6-phosphate_C6H13O9P -> beta-D-fructofuranose 1,6-bisphosphate_C6H14O12P2 + ADP_C10H15N5O10P2  (cytosol)
   Genes: Pc12g13500

10. pyruvate kinase, EC 2.7.1.40
   phosphoenolpyruvate_C3H5O6P + ADP_C10H15N5O10P2 -> pyruvate_C3H4O3 + ATP_C10H16N5O13P3  (cytosol)
   Genes: Pc18g06000

11. ATP:beta-D-glucose 6-phosphotransferase, EC 2.7.1.2
   ATP_C10H16N5O13P3 + beta-D-glucose_C6H12O6 -> beta-D-glucose 6-phosphate_C6H13O9P + ADP_C10H15N5O10P2  (cytosol)
   Genes: Pc22g23550

12. phosphoenolpyruvate carboxykinase (ATP), EC 4.1.1.49
   ATP_C10H16N5O13P3 + oxaloacetate_C4H4O5 -> phosphoenolpyruvate_C3H5O6P + ADP_C10H15N5O10P2 + CO2_CO2  (cytosol)
   Genes: Pc12g09360

13. acetate:CoA ligase (AMP-forming), EC 6.2.1.1
   ATP_C10H16N5O13P3 + coenzyme A_C21H36N7O16P3S + acetate_C2H4O2 -> AMP_C10H14N5O7P + acetyl-CoA_C23H38N7O17P3S + diphosphate_H4O7P2  (cytosol)
   Genes: Pc22g06680

14. fructose-bisphosphate aldolase, EC 4.1.2.13
   beta-D-fructofuranose 1,6-bisphosphate_C6H14O12P2 <-> glycerone phosphate_C3H7O6P + D-glyceraldehyde 3-phosphate_C3H7O6P  (cytosol)
   Genes: (Pc18g01220 or Pc20g09750) or Pc21g09930

15. glyceraldehyde-3-phosphate dehydrogenase, EC 1.2.1.12
   phosphate_H3O4P + D-glyceraldehyde 3-phosphate_C3H7O6P + NAD(+)_C21H27N7O14P2 <-> NADH_C21H29N7O14P2 + 3-phospho-D-glyceroyl phosphate_C3H8O10P2  (cytosol)
   Genes: Pc21g14560

16. ethanol:NAD+ oxidoreductase, EC 1.1.1.1
   ethanol_C2H6O + NAD(+)_C21H27N7O14P2 <-> NADH_C21H29N7O14P2 + acetaldehyde_C2H4O  (cytosol)
   Genes: (((((((Pc12g07100 or Pc21g22820) or Pc21g09020) or Pc12g13440) or Pc16g03140) or Pc22g24580) or Pc13g07960) or Pc12g10630) or Pc12g06930

17. ethanol:NADP+ oxidoreductase, EC 1.1.1.2
   ethanol_C2H6O + NADP(+)_C21H28N7O17P3 <-> acetaldehyde_C2H4O + NADPH_C21H30N7O17P3  (cytosol)
   Genes: ((Pc20g04010 or Pc16g00450) or Pc21g12260) or Pc18g00530

18. D-glyceraldehyde-3-phosphate aldose-ketose-isomerase, EC 5.3.1.1
   D-glyceraldehyde 3-phosphate_C3H7O6P <-> glycerone phosphate_C3H7O6P  (cytosol)
   Genes: Pc22g21430 or Pc21g03400

19. alpha-D-glucose 6-phosphate ketol-isomerase, EC 5.3.1.9
   alpha-D-glucose 6-phosphate_C6H13O9P <-> beta-D-fructofuranose 6-phosphate_C6H13O9P  (cytosol)
   Genes: Pc22g19730

20. D-glucose 1-epimerase, EC 5.1.3.3
   alpha-D-glucose_C6H12O6 <-> beta-D-glucose_C6H12O6  (cytosol)
   Genes: (Pc20g08410 or Pc20g09570) or Pc13g14400

21. spontaneous conversion
   3 D-glucose_C6H12O6 <-> alpha-D-glucose_C6H12O6 + 2 beta-D-glucose_C6H12O6  (extracellular)

22. acetate:CoA ligase (AMP-forming), EC 6.2.1.1
   coenzyme A_C21H36N7O16P3S + ATP_C10H16N5O13P3 + acetate_C2H4O2 -> diphosphate_H4O7P2 + acetyl-CoA_C23H38N7O17P3S + AMP_C10H14N5O7P  (mitochondria)
   Genes: Pc22g06680

23. ethanol:NAD+ oxidoreductase, EC 1.1.1.1
   NAD(+)_C21H27N7O14P2 + ethanol_C2H6O <-> NADH_C21H29N7O14P2 + acetaldehyde_C2H4O  (mitochondria)
   Genes: Pc22g21400

24. pyruvate:[dihydrolipoyllysine-residue acetyltransferase]-lipoyllysine 2-oxidoreductase (decarboxylating, acceptor-acetylating), EC 1.2.4.1
   pyruvate_C3H4O3 + lipoamide-[enzyme]_C8H14NOS2R -> CO2_CO2 + S-acetyldihydrolipoamide-[enzyme]_C10H18NO2S2R  (mitochondria)
   Genes: Pc12g05620 or Pc22g11710

25. acetyl-CoA:enzyme N6-(dihydrolipoyl)lysine S-acetyltransferase, EC 2.3.1.12
   coenzyme A_C21H36N7O16P3S + S-acetyldihydrolipoamide-[enzyme]_C10H18NO2S2R -> acetyl-CoA_C23H38N7O17P3S + dihydrolipoamide-[enzyme]_C8H16NOS2R  (mitochondria)
   Genes: Pc14g00690 or Pc20g01630

26. dihydrolipoamide:NAD+ oxidoreductase, EC 1.8.1.4
   NAD(+)_C21H27N7O14P2 + dihydrolipoamide-[enzyme]_C8H16NOS2R -> NADH_C21H29N7O14P2 + lipoamide-[enzyme]_C8H14NOS2R  (mitochondria)
   Genes: Pc20g04720

Subsystem: Glycolysis / Gluconeogenesis